Complex: High-throughput cluster 60
Organism: Saccharomyces cerevisiae S288C
Source: YHTP2008, clusters from affinity purification and mass spectrometry

Subunits:
- BNA3
- BUD4
- CDC10
- CDC11
- CDC12
- CDC3
- SHS1

Related known complex: septin filaments